Pathway figure: CGAS-STING in Age-Related Diseases from Mechanisms to Therapies
Paper: The Role of cGAS-STING in Age-Related Diseases from Mechanisms to Therapies. Weitao Zheng, et al. Aging Dis. 2023 Aug 1;14(4):1145-1165. PMC10389832, F1
Possible Homo sapiens genes, matched automatically to the figure's text: CGAS, TBK1, IRF3

Caption: Overview of the cGAS-STING pathway in age-related diseases. cGAS is a cytosolic DNA sensor that detects dsDNA from senescent cells and dead cells, and some extracellular dsDNA, mtDNA and DNA in the micronuclei are also the main sources of cytosolic DNA. After combining with DNA, cGAS interacts with GTP and ATP, inducing the synthesis of cGAMP. In addition to intracellular synthesis, extracellular cGAMP can also enter the cell and acts as a second messenger, binding to STING located in the ER. Activated STING then transfers to the Golgi via ERGIC, where it can truly function, interacting with TBK1, IRF3, and NF-κB and mediating the production of type I IFN, SASP and ISG, promoting the inflammatory response and exerting biological effects.
